Reaction: H2O + Hexadecanoyl-[acp] <-> Palmitate + Holo-[acyl-carrier protein] (SABIO-RK)
Pathways: Fatty acid biosynthesis; Fatty acid metabolism; Metabolic pathways
KEGG Reaction: R01706